MNXR158228: Histidinol dehydrogenase (histidine forming)

Reaction: L-histidinal + NAD(+) + H2O = NADH + L-histidine
Not balanced or not checked.

The same reaction in each source database:
- BiGG HISTDb (Histidinol dehydrogenase (histidine forming)): 2 H+ + L-Histidine + Nicotinamide adenine dinucleotide - reduced = H2O H2O + Nicotinamide adenine dinucleotide + L-histidinal
